Reaction catalysed:
- 3-hydroxybenzoate + ATP + CoA = 3-hydroxybenzoyl-CoA + AMP + diphosphate
Rhea reactions: 3-hydroxybenzoate + ATP + CoA = 3-hydroxybenzoyl-CoA + AMP + diphosphate (RHEA:25070)

Swiss-Prot proteins (2 in 2 organisms):
- Aromatoleum sp. (strain CIB) (Azoarcus sp. (strain CIB)): hbdA (P0DXG4)
- Thauera aromatica: hcl (Q9AJS8)

This is EC 6.2.1.37, 3-hydroxybenzoate--CoA ligase.
Other names: 3-hydroxybenzoate--coenzyme A ligase (AMP-forming); 3-hydroxybenzoyl-CoA synthetase
Class: Ligases (EC 6.-.-.-) > Forming carbon-sulfur bonds (EC 6.2.-.-) > Acid--thiol ligases (EC 6.2.1.-)
Comments:
- The enzyme works equally well with 4-hydroxybenzoate but shows low activity toward benzoate, 4-aminobenzoate, 3-aminobenzoate, 3-fluorobenzoate, 4-fluorobenzoate, 3-chlorobenzoate, and 4-chlorobenzoate.
- There is no activity with 3,4-dihydroxybenzoate, 2,3-dihydroxybenzoate, and 2-hydroxybenzoate as substrates.
- Formerly EC 6.2.1.n1.
